# Lyase
Organism: Homo sapiens
Source: UniProt keyword, keyword

Members (168):
1. ACMSD, ACO1, ACO2, ACOD1, ADCY1, ADCY10, ADCY2, ADCY3, ADCY4, ADCY5, ADCY6, ADCY7, ADCY8, ADCY9, ADSL, ALAD, ALDOA, ALDOB, ALDOC, ALKBH1, ALOX12B, ALOXE3, AMD1, APIP, ASL, AUH, CA1, CA12, CA13, CA14, CA2, CA3, CA4, CA5A, CA5B, CA6, CA7, CA9, CBS, CDYL, CHAC1, CHAC2, CLYBL, COQ4, CSAD, CTH, CYP17A1, CYP1A1, CYP1A2, CYP1B1
2. CYP2S1, DDC, DDT, DDTL, DERA, DGLUCY, ECHDC1, ECHDC2, ECHS1, EHHADH, ENDOU, ENO1, ENO2, ENO3, ENO4, ENOSF1, ETNPPL, FAHD1, FASN, FECH, FH, FTCD, GAD1, GAD2, GADL1, GGACT, GGCT, GGCX, GLO1, GMDS, GSTM4, GUCY1A1, GUCY1A2, GUCY1B1, GUCY1B2, GUCY2C, GUCY2D, GUCY2F, HACD1, HACD2, HACD3, HACD4, HACL1, HADHA, HAL, HCCS, HDC, HMCES, HMGCL, HMGCLL1
3. HOGA1, HSD17B4, HTD2, ILVBL, KYAT1, KYAT3, L3HYPDH, LTC4S, MGST2, MGST3, MLYCD, MOCS1, MVD, Mgu, NAXD, NEIL1, NEIL2, NEIL3, NPL, NPR1, NPR2, NTHL1, ODC1, OGG1, PAICS, PAM, PCBD1, PCBD2, PCK1, PCK2, PDXDC1, PDXDC2P, PHYKPL, PISD, PLPP6, PM20D1, POLB, POLG, POLL, PPCDC, PTGIS, PTS, RNASE1, RNASE2, RNASET2, RPS3, RSAD2, SCLY, SDS, SDSL
4. SGPL1, SRR, TBXAS1, TGDS, THNSL2, TKFC, TPI1, TSEN2, TSEN34, TYW1, TYW1B, UMPS, URAD, UROC1, UROD, USB1, UXS1, XRCC6